Organism: Homo sapiens
Source: Membranome, side

Members (142):
1. APCDD1L, APRG1, ARIH2OS, ATAD3C, ATPSCKMT, BEAN1, C10orf105, C14orf132, C16orf54, C17orf78, C1orf159, C1orf162, C1orf185, C2CD2, C2orf74, C3orf18, C3orf80, C9orf57, CCDC107, CCDC127, CCDC144A, CCDC144CP, CCDC167, CCDC180, CCDC188, CDRT15L2, CEBPZOS, CGRRF1, CHCHD10, COLCA1, CTAGE1, CTAGE15, CTAGE4, CTAGE6, CTAGE8, CTAGE9, CTXN2, CTXN3, DEXI, DPY19L2P1, EVA1B, FAM162B, FAM163A, FAM163B, FAXC, GAFA1, GTSCR1, HRCT1, KHDC1, KIAA0040
2. LINC00052, LINC00301, LINC00596, LINC00862, LMTK2, LRCH1, LRRC24, LRRC3, LRRC3B, LRRC3C, MANBAL, NPIPB11, NPIPB12, NPIPB13, NPIPB15, NPIPB2, NPIPB3, NPIPB4, NPIPB5, NPIPB6, NPIPB7, NPIPB8, NPIPB9, NUP210, NUP210L, PIGH, POM121, POM121C, PTTG1IP, Q9H354, RNF148, RNF222, RNF223, RNF225, RPP38-DT, RPRM, RPRML, SEL1L3, SHISAL2A, SHISAL2B, SLFN12L, SMCO2, SMCO4, SMIM12, SMIM13, SMIM15, SMIM17, SMIM18, SMIM19, SMIM2
3. SMIM21, SMIM29, SMIM34, SMIM40, SMIM5, SMIM8, SMLR1, SPATA25, SPATA31A1, SPATA31A3, SPATA31A5, SPATA31A6, SPATA31A7, SPATA31C1, SPATA31C2, SPATA31D1, SPATA31D3, SPATA31D4, SPATA31E1, SPATA31F1, SPATA31F3, SPATA31J1, SPATA9, SPEM1, SPEM2, SSMEM1, TEX28, TEX38, TMCO2, TMCO5A, TMCO5B, TMEM105, TMEM191B, TMEM191C, TMEM207, TMEM52, TOR4A, TTTY13, TYW1, TYW1B, WBP1, WBP1L

Category: outer side